superpathway of flavones and derivatives biosynthesis

Source: MetaCyc pathway diagram

Processes:
1. (+)-dihydrokaempferol + 2-oxoglutarate + O2 => H2O + CO2 + succinate + H+ + kaempferol
   catalysed by: flavonol synthase/flavanone 3-dioxygenase (needs or is activated by 2-chloroethylphosphonate, sucrose, salicylate, 2-cis-abscisate); flavonol synthase; flavonol synthase/flavanone 3-dioxygenase; FLS
2. O2 + H+ + NADPH + kaempferol => H2O + NADP+ + quercetin
   catalysed by: flavonoid 3'-monooxygenase
3. O2 + (+)-dihydrokaempferol + NADPH => NADP+ + (+)-taxifolin + H2O
   catalysed by: flavonoid 3'-hydroxylase; flavonoid 3',5'-hydroxylase; TT7
4. O2 + (+)-taxifolin + 2-oxoglutarate => H2O + CO2 + succinate + quercetin
   catalysed by: flavonol synthase/flavanone 3-dioxygenase; FLS; flavonol synthase; anthocyanidin synthase/flavonol synthase
5. quercetin + PAPS => quercetin 3-sulfate + 3',5'-ADP + H+
   catalysed by: quercetin 3-sulfotransferase
6. PAPS + quercetin 3-sulfate => 3',5'-ADP + H+ + quercetin-3,4'-bissulfate
   catalysed by: quercetin 3-sulfate 4'-sulfotransferase
7. PAPS + quercetin-3,4'-bissulfate => quercetin 3, 4', 7-trisulfate + 3',5'-ADP
8. quercetin 3, 4', 7-trisulfate + PAPS => 3',5'-ADP + quercetin 3, 3', 4', 7-tetrasulfate + H+
9. PAPS + quercetin 3-sulfate => H+ + quercetin-3,3'-bissulfate + 3',5'-ADP
   catalysed by: quercetin 3-sulfate 3'-sulfotransferase
10. quercetin-3,3'-bissulfate + PAPS => quercetin 3,3',7-trissulfate + 3',5'-ADP
11. PAPS + quercetin 3,3',7-trissulfate => H+ + quercetin 3, 3', 4', 7-tetrasulfate + 3',5'-ADP
12. UDP-α-D-glucose + kaempferol => kaempferol-3-glucoside + UDP + H+
   catalysed by: flavonol 3-O-glucosyltransferase (inhibited by UDP); flavonol 3-O-glucosyltransferase; flavonol 3-O-glucosyltransferase (inhibited by tetranitromethane, diethylpyrocarbonate, 1-fluoro-2,4-dinitrobenzene, UDP, Cu2+, diacetyl, 2,4-dinitrobenzenesulfonyl chloride, Zn2+, Fe2+, N-bromosuccinimide, 5,5'-dithio-bis-2-nitrobenzoate); AT4g01070
13. UDP-α-D-glucose + kaempferol-3-glucoside => H+ + kaempferol 3-O-β-D-glucosyl-(1->2)-glucoside + UDP
   catalysed by: flavonol 3-O-glucoside glucosyltransferase (inhibited by UDP)
14. UDP-α-D-glucose + kaempferol 3-O-β-D-glucosyl-(1->2)-glucoside => UDP + kaempferol 3-O-β-D-glucosyl-(1->2)-glucosyl-(1->2)-β-D-glucoside
   catalysed by: flavonol 3-O-diglucoside glucosyltransferase (inhibited by UDP)
15. 4-coumaroyl-CoA + kaempferol 3-O-β-D-glucosyl-(1->2)-glucosyl-(1->2)-β-D-glucoside => coenzyme A + kaempferol 3-O-[6-(4-coumaroyl)-β-D-glucosyl-(1->2)-glucosyl-(1->2)-β-D-glucoside
   catalysed by: flavonol 3-O-triglucoside O-coumaroyltransferase
16. quercetin + SAM => isorhamnetin + H+ + SAH
   catalysed by: phenylpropanoid/flavonoid O-methyltransferase (needs or is activated by Zn2+, Ca2+, Mg2+, Co2+) (inhibited by Cu2+); COMT (inhibited by p-chloromercuribenzoate, Ni2+); flavonol 3'/5'-methyltransferase; phenylpropanoid/flavonoid 3'-O-methyltransferase; AT4G26220; flavonol 3'-O-methyltransferase
17. isorhamnetin + PAPS => 3',5'-ADP + isorhamnetin 3-sulfate + H+
   catalysed by: isorhamnetin 3-sulfotransferase
18. isorhamnetin 3-sulfate + PAPS => isorhamnetin 3, 4'-bisulfate + 3',5'-ADP + H+
   catalysed by: isorhamnetin 3-sulphate 4'-sulfotransferase
19. (+)-taxifolin + O2 + H+ + NADPH => H2O + (+)-dihydromyricetin + NADP+
   catalysed by: flavonoid 3',5'-hydroxylase
20. 2 NADPH + 2 O2 + (+)-dihydrokaempferol + H+ => 2 H2O + 2 NADP+ + (+)-dihydromyricetin
   catalysed by: flavonoid 3',5'-hydroxylase (inhibited by quercetin, kaempferol)
21. O2 + 2-oxoglutarate + (+)-dihydromyricetin => myricetin + succinate + CO2 + H2O
22. myricetin + SAM => H+ + SAH + laricitrin
   catalysed by: flavonol 3'/5'-methyltransferase; phenylpropanoid/flavonoid O-methyltransferase (needs or is activated by Mg2+, Zn2+, Co2+, Ca2+) (inhibited by Cu2+); myricetin O-methyltransferase
23. SAM + laricitrin => H+ + syringetin + SAH
   catalysed by: phenylpropanoid/flavonoid O-methyltransferase (needs or is activated by Zn2+, Mg2+, Co2+, Ca2+) (inhibited by Cu2+); flavonol 3'/5'-methyltransferase; myricetin O-methyltransferase
24. quercetin + UDP-α-D-glucose => H+ + quercetin-3-glucoside + UDP
   catalysed by: flavonol 3-O-glucosyltransferase; quercetin-3-O-glucosyltransferase; quercetin-O-glucosyltransferase; flavonol 3-O-glucosyltransferase (inhibited by UDP, tetranitromethane, diacetyl, Zn2+, 5,5'-dithio-bis-2-nitrobenzoate, Fe2+, N-bromosuccinimide, 2,4-dinitrobenzenesulfonyl chloride, 1-fluoro-2,4-dinitrobenzene, Cu2+, diethylpyrocarbonate); AT4g01070; flavonoid 3-O-glucosyltransferase; flavonol 3-O-glucosyltransferase (inhibited by UDP); hydroxybenzoate UDP-glucosyltransferase / quercetin UDP-glucosyltransferase
25. UDP-α-D-glucose + quercetin-3-glucoside => UDP + quercetin 3-O-sophoroside
   catalysed by: flavonol 3-O-glucoside glucosyltransferase (inhibited by UDP)
26. UDP-β-L-rhamnose + quercetin 3-O-sophoroside => UDP + H+ + quercetin 3-O-rhamnosyl(1->2)glucoside-7-O-rhamnoside
   catalysed by: flavonol 7-O-rhamnosyltransferase
27. UDP-α-D-glucose + quercetin-3-glucoside => quercetin-3-gentiobioside + UDP
   catalysed by: curcumin glucoside 1,6-glucosyltransferase (needs or is activated by (-)-methyl jasmonate); flavonoid glucoside 1,6-glucosyltransferase (needs or is activated by (-)-methyl jasmonate)
28. UDP-β-L-rhamnose + quercetin-3-gentiobioside => H+ + quercetin 3-O-gentiobioside-7-O-rhamnoside + UDP
   catalysed by: flavonol 7-O-rhamnosyltransferase
29. quercetin-3-glucoside + UDP-α-D-glucose => UDP + quercetin 3,7-O-diglucoside
   catalysed by: flavonol 3-O-glucosyltransferase; quercetin-O-glucosyltransferase; quercetin-7-O-glucosyltransferase
30. UDP-β-L-rhamnose + quercetin-3-glucoside => UDP + quercetin-3-O-glucoside-7-O-rhamnoside
   catalysed by: flavonol 7-O-rhamnosyltransferase
31. UDP-β-L-rhamnose + quercetin => UDP + quercetin 3-O-rhamnoside + H+
   catalysed by: flavonol-3-O-rhamnosyltransferase
32. quercetin 3-O-rhamnoside + UDP-α-D-glucose => UDP + quercetin 3-O-rhamnoside-7-O-glucoside
   catalysed by: UDP-glucose:flavonol-3-O-glycoside-7-O-glucosyltransferase
33. UDP-α-D-glucose + kaempferol-3-glucoside => UDP + kaempferol-3-gentiobioside
   catalysed by: curcumin glucoside 1,6-glucosyltransferase (needs or is activated by (-)-methyl jasmonate); flavonoid glucoside 1,6-glucosyltransferase (needs or is activated by (-)-methyl jasmonate)
34. kaempferol-3-gentiobioside + UDP-β-L-rhamnose => H+ + UDP + kaempferol-3-O-gentiobioside-7-O-rhamnoside
   catalysed by: flavonol 7-O-rhamnosyltransferase
35. UDP-α-D-glucose + quercetin-3-glucoside => quercetin 3,5-O-diglucoside + UDP
36. quercetin-3-glucoside + UDP-β-L-rhamnose => UDP + rutin
   catalysed by: flavonol-3-O-glucoside L-rhamnosyltransferase
37. UDP-β-L-rhamnose + quercetin 3-O-rhamnoside => quercetin-3-rhamnoside-7-rhamnoside + H+ + UDP
   catalysed by: flavonol 7-O-rhamnosyltransferase
38. kaempferol 3-O-β-D-glucosyl-(1->2)-glucoside + UDP-β-L-rhamnose => UDP + kaempferol 3-O-rhamnosyl(1->2)glucoside-7-O-rhamnoside
   catalysed by: flavonol 7-O-rhamnosyltransferase
39. kaempferol + UDP-β-L-rhamnose => kaempferol-3-rhamnoside + UDP + H+
   catalysed by: flavonol-3-O-rhamnosyltransferase
40. kaempferol-3-rhamnoside + UDP-α-D-glucose => UDP + kaempferol 3-O-rhamnoside-7-O-glucoside
   catalysed by: UDP-glucose:flavonol-3-O-glycoside-7-O-glucosyltransferase
41. UDP-β-L-rhamnose + kaempferol-3-rhamnoside => kaempferol-3-rhamnoside-7-rhamnoside + UDP
   catalysed by: flavonol 7-O-rhamnosyltransferase
42. kaempferol-3-glucoside + UDP-β-L-rhamnose => UDP + kaempferol-3-glucoside-7-rhamnoside
   catalysed by: flavonol 7-O-rhamnosyltransferase
43. UDP-α-D-glucose + quercetin => quercetin 7-O-glucoside + UDP + H+
   catalysed by: flavonol 7-O-glucosyltransferase (needs or is activated by Ca2+, Mg2+, potassium cyanide) (inhibited by p-hydroxymercuribenzoate, Hg2+, N-ethylmaleimide, Fe2+, Cu2+, Co2+); flavonol 7-O-glucosyltransferase / abscisic acid glucosyltransferase; flavonol 7O-glucosyltransferase; quercetin-O-glucosyltransferase; flavonol 3-O-glucosyltransferase
44. kaempferol-3-glucoside + UDP-α-D-glucose => kaempferol 3,7-O-diglucoside + UDP
   catalysed by: flavonol 3-O-glucosyltransferase
45. SAM + quercetin => H+ + SAH + 3-O-methylquercetin
   catalysed by: flavonol 3-O-methyltransferase; quercetin 3-O-methyltransferase (inhibited by 3-O-methylquercetin, N-ethylmaleimide, p-chloromercuribenzoate, SAH)
46. kaempferol + UDP-α-D-glucose => H+ + kaempferol 7-O-glucoside + UDP
   catalysed by: flavonol 3-O-glucosyltransferase; flavonol 7-O-glucosyltransferase / abscisic acid glucosyltransferase

Identifier: PWY-6266
